NKX2-8: innate immunity interactions
Curated in InnateDB. Organism: Homo sapiens.

- NKX2-8 interacts with LYL1 (physical association; NKX2-8 dna). chromatin immunoprecipitation array, lymphocyte, chronic myeloid leukemia cell line, PMID 18160048